Regulator: FADS1
Type: protein
Organism: Homo sapiens
Identifier: O60427
Protein name: Acyl-CoA (8-3)-desaturase

Targets:
FADS1 up-regulates the quantity of arachidonoyl-CoA (small molecule) by chemical modification. PMID 15189125
FADS1 down-regulates the quantity of long-chain fatty acyl-CoA(4-) (small molecule) by chemical modification. PMID 15189125